A compound

Properties
* Formula: C18H24O3
* Exact mass: 288.1725
* Mol weight: 288.3814

The compound described above: D-Homo-A-nor-17a-oxaandrost-3(5)-ene-2,17-dione
KEGG compound C15385
Also called: A-Nortestololactone

Cross-references
* PubChem: 17396382
* ChEBI: 79886
* NIKKAJI: J2.794.304G
